F8
Organism: Homo sapiens
Identifier: P00451
Protein name: Coagulation factor VIII

Regulation collected from pathway and interaction resources:
- VWF (von Willebrand factor) activates F8 [DIP, HINT, HPRD, IntAct, Lit-BM-17, SIGNOR, Wang; PMID 18492805, 27749002, 33569592, 9218428, 3134349, 23020315]
- PROC (Vitamin K-dependent protein C) inhibits F8 [HPRD, SPIKE, Wang; PMID 1761551, 1939075, 16189514]
- F2 (Prothrombin) activates F8 [DIP, HPRD, SIGNOR, Wang; PMID 18492805, 10350471]
- PROS1 (Vitamin K-dependent protein S) inhibits F8 [HPRD, SPIKE, Wang; PMID 7620160, 16189514]
- CSNK2A3 (Casein kinase II subunit alpha 3) inhibits F8 [SIGNOR; PMID 8427963]
- F3+F7 complex inhibits F8 [SIGNOR; PMID 10350471]
- Signalling regulators without a cited paper, each activates F8: APC [Wang]
- Signalling regulators without a cited paper, each inhibits F8: CTSG [Wang]
- APC (Adenomatous polyposis coli protein) regulates transcription of F8 [TRRUST; PMID 12010799]
- CEBPB (CCAAT/enhancer-binding protein beta) induces transcription of F8 [RegNetwork, TRED, TRRUST, DoRothEA confidence A; PMID 10959692]
- HLF (Transcription factor HLF) induces transcription of F8 [ExTRI, NTNU.Curated; PMID 10073576]
- NFKB1 (Nuclear factor NF-kappa-B p105 subunit) induces transcription of F8 [RegNetwork, TRED, TRRUST, DoRothEA confidence A; PMID 10959692]
- RELA (Transcription factor p65) induces transcription of F8 [TRRUST, DoRothEA confidence D; PMID 10959692]
- hsa-miR-186 targets the mRNA of F8 [miRTarBase; PMID 32850803]
- hsa-miR-19b-3p targets the mRNA of F8 [miRTarBase; PMID 32789639]
- hsa-miR-30c targets the mRNA of F8 [miRTarBase; PMID 31785023]
- Cleavage at Arg355 by F3 [SIGNOR; PMID 10350471]; F7 [SIGNOR; PMID 10350471]
- Cleavage at Arg391 by F2 [SIGNOR; PMID 10350471]; F3 [SIGNOR; PMID 10350471]; F7 [SIGNOR; PMID 10350471]
- Cleavage at Arg759 by F2 [SIGNOR; PMID 10350471]; F3 [SIGNOR; PMID 10350471]; F7 [SIGNOR; PMID 10350471]
- Phosphorylation at Ser1656 by CSNK2A3 [SIGNOR; PMID 8427963]
- Cleavage at Arg1708 by F2 [SIGNOR; PMID 10350471]
- Binding partners, no direction known: CALR [HPRD, SPIKE; PMID 9525969, 16189514]; CANX [HPRD, SPIKE; PMID 9525969, 16189514]; F8 [DIP, HINT; PMID 18400180, 17965321, 20089867, 23435097, 23616213, 26598467, 28397397]; PHYH [HPRD, Lit-BM-17, SPIKE; PMID 11574539, 16189514]

Intercellular roles and location: extracellular, intracellular, receptor, secreted